# Ginsenoside Rg3
KEGG compound C20778
Also called: (20S)-Ginsenoside Rg3

Properties:
Formula: C42H72O13
Exact mass: 784.4973
Mol weight: 785.01

Reactions:
UDP-glucose + (20S)-Ginsenoside Rh2 <=> UDP + Ginsenoside Rg3 (R12385, EC 2.4.1.365)

Pathways:
Biosynthesis of various plant secondary metabolites (map00999)
Biosynthesis of secondary metabolites (map01110)

Classification:
Lipids > PR  Prenol lipids > PR01 Isoprenoids > PR0106 C30 isoprenoids (triterpenes) > PR010608 Dammarane triterpenoids
Dietary phytochemicals [br08012.html] > Other phytochemicals

Cross-references:
PubChem: 254741245
LIPIDMAPS: LMPR0106080010
